Organism: Homo sapiens
EC: 2.3.2.13, 3.4.-.-, 3.5.1.44, 2.3.1.-
General function: Involved in protein-glutamine gamma-glutamyltransferase activity
Specific function: Catalyzes the cross-linking of proteins and the conjugation of polyamines to proteins.
Domains: Transglut_C (PF00927), Transglut_core (PF01841), Transglut_N (PF00868)

## Reactions
Protein glutamine + alkylamine = protein N(5)-alkylglutamine + Ammonia (experimental data)

## Associated metabolites
Calcium; Ammonia; L-Glutamine (PMID 16987813, 17075129)

## Pathways
Huntington disease (map05016)

## Gene Ontology
Biological process: protein homooligomerization; induction of apoptosis; positive regulation of I-kappaB kinase/NF-kappaB cascade; blood vessel remodeling; positive regulation of smooth muscle cell proliferation; positive regulation of cell adhesion; positive regulation of inflammatory response; apoptotic cell clearance; branching involved in salivary gland morphogenesis; elevation of cytosolic calcium ion concentration involved in phospholipase C-activating G-protein coupled signaling pathway; isopeptide cross-linking via N6-(L-isoglutamyl)-L-lysine; salivary gland cavitation
Cellular component: mitochondrion; plasma membrane
Function: transferase activity; transferase activity, transferring acyl groups; catalytic activity; transferase activity, transferring amino-acyl groups; protein-glutamine gamma-glutamyltransferase activity
Molecular function: protein-glutamine gamma-glutamyltransferase activity; GTP binding; metal ion binding
Process: metabolic process; peptide cross-linking; post-translational protein modification; protein modification process; macromolecule modification; macromolecule metabolic process

## References
PMID 14702039, PMID 15489334, PMID 15592455, PMID 18187866, PMID 11780052, PMID 18083107, PMID 16959974, PMID 1670766, PMID 1358880, PMID 8611626, PMID 18092889, PMID 17939176

Protein: Protein-glutamine gamma-glutamyltransferase 2 (gene TGM2, UniProt P21980, HMDBP00667, locus 20q12); also called TG(C), TGC, TGase C, TGase H, TGase-2, Tissue transglutaminase, Transglutaminase C, Transglutaminase H, Transglutaminase-2